norethindrone enanthate
Rattus norvegicus, Comparative Toxicogenomics Database, MeSH C024319

Interactions in context:
- [norethindrone enanthate co-treated with Estradiol] results in decreased expression of BCL2 mRNA (PMID 18829022)
- [norethindrone enanthate co-treated with Estradiol] results in increased expression of CYCS mRNA (PMID 18829022)
